inosine-5'-phosphate biosynthesis II

Organism: Homo sapiens
Source: HumanCyc (Pathway Commons 12) PWY-6124

Steps in order:

Reaction 1: 5-amino-1-(5-phospho-D-ribosyl)imidazole + CO2 → 5-amino-1-(5-phospho-D-ribosyl)imidazole-4-carboxylate + 2 H+
Bifunctional polypeptide; has SAICAR synthetase and AIR carboxylase activities, required for purine biosynthesis (PMID 11125071)
Inputs: 5-amino-1-(5-phospho-D-ribosyl)imidazole + CO2
Outputs: 5-amino-1-(5-phospho-D-ribosyl)imidazole-4-carboxylate + 2 H+
Location: cytosol
Catalyst: AIRC (PAICS) [cytoplasm] (EC 4.1.1.21)
Where:
  5-amino-1-(5-phospho-D-ribosyl)imidazole = 5-amino-1-(5-phospho-beta-D-ribosyl)imidazole
PMID: 8106516, 2004782, 2253271
Leads to: step 2

Reaction 2: ATP + 5-amino-1-(5-phospho-D-ribosyl)imidazole-4-carboxylate + L-aspartate → ADP + 5'-phosphoribosyl-4-(N-succinocarboxamide)-5-aminoimidazole + phosphate + H+
Inputs: 5-amino-1-(5-phospho-D-ribosyl)imidazole-4-carboxylate + ATP + asp
Outputs: ADP + H+ + phosphate + 5'-phosphoribosyl-4-(N-succinocarboxamide)-5-aminoimidazole
Location: cytosol
Catalyst: AIRC (PAICS) [cytoplasm] (EC 6.3.2.6)
Leads to: step 3

Reaction 3: 5'-phosphoribosyl-4-(N-succinocarboxamide)-5-aminoimidazole → fumarate + aminoimidazole carboxamide ribonucleotide
Inputs: 5'-phosphoribosyl-4-(N-succinocarboxamide)-5-aminoimidazole
Outputs: fumarate + aminoimidazole carboxamide ribonucleotide
Location: cytosol
Catalyst: ASL (ADSL) (EC 4.3.2.2)
Where:
  aminoimidazole carboxamide ribonucleotide = AICA ribonucleotide
Leads to: step 4

Reaction 4: aminoimidazole carboxamide ribonucleotide + 10-formyl-tetrahydrofolate → phosphoribosyl-formamido-carboxamide + tetrahydrofolate
Inputs: 10-formyl-tetrahydrofolate + aminoimidazole carboxamide ribonucleotide
Outputs: tetrahydrofolate + phosphoribosyl-formamido-carboxamide
Location: cytosol
Catalyst: ATIC (EC 2.1.2.3)
Where:
  phosphoribosyl-formamido-carboxamide = 5-formamido-1-(5-phospho-D-ribosyl)imidazole-4-carboxamide
Leads to: step 5

Reaction 5: phosphoribosyl-formamido-carboxamide → IMP + H2O
Bifunctional polypeptide; has 5-aminoimidazole-4-carboxamide ribonucleotide formyltransferase and IMP cyclohydrolase activities, functions in de novo purine biosynthesis (PMID 11125071)
Inputs: phosphoribosyl-formamido-carboxamide
Outputs: IMP + H2O
Location: cytosol
Catalyst: ATIC (EC 3.5.4.10)
PMID: 9378707, 8867801, 11948179, 8567683

Genes (3): ADSL, ATIC, PAICS